PIGA, phosphatidylinositol glycan anchor biosynthesis, class A (Macaca mulatta)
============================================================

Lipid-related gene in the LIPID MAPS Proteome Database (LMP014542). Gene ID 712514. UniProt F6S6X5.

Alternate names: phosphatidylinositol glycan anchor biosynthesis, class A; Phosphatidylinositol N-acetylglucosaminyltransferase subunit A;
Map Location: chromosome:X
KEGG pathways: Glycosylphosphatidylinositol(GPI)-anchor biosynthesis; GPI-anchor biosynthesis, core oligosaccharide; Metabolic pathways
GO function: transferase activity, transferring glycosyl groups (IEA)
GO process: GPI anchor biosynthetic process (IEA)
GO component: endoplasmic reticulum membrane (IEA); glycosylphosphatidylinositol-N-acetylglucosaminyltransferase (GPI-GnT) complex (IEA)
Domains: Glycosyl transferase, family 1; PIGA, GPI anchor biosynthesis